MNXR129422: alcohol dehydrogenase

Reaction: NADH + 5beta-androstane-3,17-dione = 5beta-Androstane-3beta-ol-17-one + NAD(+)
Not balanced or not checked.
Compounds:
- NADH (MNXM10; chebi:57945), C21H27N7O14P2, charge -2, SMILES NC(=O)C1=CN([C@@H]2O[C@H](COP(=O)([O-])OP(=O)([O-])OC[C@H]3O[C@@H](N4C=NC5=C4N=CN=C5N)[C@H](O)[C@@H]3O)[C@@H](O)[C@H]2O)C=CC1
- 5beta-androstane-3,17-dione (MNXM727351; chebi:16985), C19H28O2, charge 0, SMILES C[C@]12CCC(=O)C[C@H]1CC[C@@H]1[C@@H]2CC[C@]2(C)C(=O)CC[C@@H]12
- 5beta-Androstane-3beta-ol-17-one (MNXM164358; sabiorkM:24919)
- NAD(+) (MNXM8; chebi:57540), C21H26N7O14P2, charge -1, SMILES NC(=O)C1=CC=C[N+]([C@@H]2O[C@H](COP(=O)([O-])OP(=O)([O-])OC[C@H]3O[C@@H](N4C=NC5=C4N=CN=C5N)[C@H](O)[C@@H]3O)[C@@H](O)[C@H]2O)=C1
EC numbers: 1.1.1.1 (alcohol dehydrogenase)

The same reaction in each source database:
- SABIO-RK 10079: NAD+ + 5beta-Androstane-3beta-ol-17-one = NADH + H+ + 5beta-Androstane-3,17-dione
